Inflammatory Bowel Diseases
Organism: Homo sapiens
Source: DisGeNet, disease

Members (30):
- APC, APC2, ATG16L1, CARD9, CUL2, DEFA5, ICAM1, IL10, IL18RAP, IL23R, IL6, INAVA, IRGM, ITGA4, ITGAL, ITGB8, MUC19, NOD2, PLCG2, PTGS2, PTPN22, RASSF1, SFRP1, SFRP2, SLAMF8, SLC11A1, TGFB1, TNF, TNFSF15, VNN1